CDC42EP1: pathway-derived functional interactions
Reactome functional interaction network. Organism: Homo sapiens.

- CDC42EP1 is functionally linked, without direction, to [same complex, shared input] CDC42.